4-cumylphenol
Homo sapiens, Comparative Toxicogenomics Database, MeSH C516284

4-cumylphenol results in increased expression of mRNA:
- ABCB1, CYP3A4, UGT1A1 (PMID 22214767)
- GREB1, PGR, TFF1 (PMID 35307500)

4-cumylphenol affects the expression of mRNA:
- BAX, BCL2, ESR1 (PMID 31916403)

4-cumylphenol binds to protein:
- ESR1, ESR2 (PMID 31836225)

4-cumylphenol results in increased activity of protein:
- ESRRG (PMID 31127318)
- NR1I2 (PMID 22214767)

4-cumylphenol results in decreased activity of protein:
- AR (PMID 24563381)

4-cumylphenol analog binds to protein:
- ESRRG (PMID 18582436)

4-cumylphenol results in decreased expression of mRNA:
- TFF1 (PMID 31916403)

Interactions in context:
- 4-cumylphenol inhibits the reaction [[6-fluorotestosterone co-treated with Norgestrel] binds to and results in increased activity of AR protein] (PMID 33049310)
- 4-cumylphenol inhibits the reaction [Dihydrotestosterone binds to and results in increased activity of AR protein] (PMID 27561732)
- 4-cumylphenol inhibits the reaction [Stanozolol binds to and results in increased activity of AR protein] (PMID 29162470)
- [bisphenol A co-treated with 4-cumylphenol] results in decreased expression of BAX mRNA (PMID 31916403)
- [bisphenol A co-treated with 4-cumylphenol] results in increased expression of BCL2 mRNA (PMID 31916403)
- 4-cumylphenol binds to and results in decreased activity of ESR1 protein (PMID 25012808)
- 4-cumylphenol binds to and results in increased activity of ESR1 protein (PMID 25012808, 29162470, 33049310)
- [bisphenol A co-treated with 4-cumylphenol] results in increased expression of ESR1 mRNA (PMID 31916403)
- 4-cumylphenol binds to and results in increased activity of ESR2 protein (PMID 33049310)
- 4-cumylphenol binds to and results in increased activity of NR1I2 protein (PMID 20869355, 33049310)
- 4-cumylphenol promotes the reaction [bisphenol A results in increased activity of NR1I2 protein] (PMID 22214767)
- 4-cumylphenol promotes the reaction [bisphenol B results in increased activity of NR1I2 protein] (PMID 22214767)
- bisphenol A promotes the reaction [4-cumylphenol results in increased activity of NR1I2 protein] (PMID 22214767)
- bisphenol B promotes the reaction [4-cumylphenol results in increased activity of NR1I2 protein] (PMID 22214767)
- 4-cumylphenol binds to and results in increased activity of NR1I3 protein alternative form (PMID 20869355)
- [bisphenol A co-treated with 4-cumylphenol] results in increased expression of TFF1 mRNA (PMID 31916403)
- 4-cumylphenol binds to and results in increased activity of THRB protein (PMID 33049310)

Effects on cell and tissue processes:
- 4-cumylphenol affects apoptotic process, in MCF-7 Cells (PMID 31916403)
- [bisphenol A co-treated with 4-cumylphenol] affects apoptotic process, in MCF-7 Cells (PMID 31916403)
- 4-cumylphenol results in increased cell population proliferation, in MCF-7 Cells (PMID 24213142)
- Fulvestrant inhibits the reaction [4-cumylphenol results in increased cell population proliferation], in MCF-7 Cells (PMID 24213142)
- 4-cumylphenol affects cellular metabolic process, in MCF-7 Cells (PMID 31916403)
- [bisphenol A co-treated with 4-cumylphenol] affects cellular metabolic process, in MCF-7 Cells (PMID 31916403)
- 4-cumylphenol results in increased estrogen metabolic process, in Cell Line, Tumor (PMID 24563381)
- [4-cumylphenol affects negative regulation of mitotic cell cycle] which affects G0 to G1 transition, in MCF-7 Cells (PMID 31916403)
- [[bisphenol A co-treated with 4-cumylphenol] affects negative regulation of mitotic cell cycle] which affects G0 to G1 transition, in MCF-7 Cells (PMID 31916403)
- [4-cumylphenol affects negative regulation of mitotic cell cycle] which affects G2/M transition of mitotic cell cycle, in MCF-7 Cells (PMID 31916403)
- [[bisphenol A co-treated with 4-cumylphenol] affects negative regulation of mitotic cell cycle] which affects G2/M transition of mitotic cell cycle, in MCF-7 Cells (PMID 31916403)
- [4-cumylphenol affects negative regulation of mitotic cell cycle] which affects mitotic S phase, in MCF-7 Cells (PMID 31916403)
- [[bisphenol A co-treated with 4-cumylphenol] affects negative regulation of mitotic cell cycle] which affects mitotic S phase, in MCF-7 Cells (PMID 31916403)
- 4-cumylphenol affects negative regulation of mitotic cell cycle, in MCF-7 Cells (PMID 31916403)
- [bisphenol A co-treated with 4-cumylphenol] affects negative regulation of mitotic cell cycle, in MCF-7 Cells (PMID 31916403)
- 4-cumylphenol results in increased positive regulation of cell population proliferation, in MCF-7 Cells (PMID 35307500)
- 4-cumylphenol results in increased positive regulation of mitotic cell cycle, in MCF-7 Cells (PMID 35307500)
- 4-cumylphenol affects reactive oxygen species metabolic process, in MCF-7 Cells (PMID 31916403)
- [4-cumylphenol affects reactive oxygen species metabolic process] which affects the abundance of Reactive Oxygen Species, in MCF-7 Cells (PMID 31916403)
- [bisphenol A co-treated with 4-cumylphenol] affects reactive oxygen species metabolic process, in MCF-7 Cells (PMID 31916403)
- [[bisphenol A co-treated with 4-cumylphenol] affects reactive oxygen species metabolic process] which affects the abundance of Reactive Oxygen Species, in MCF-7 Cells (PMID 31916403)
- 4-cumylphenol affects steroid metabolic process, in Cell Line, Tumor (PMID 24563381)
- [[Aroclors co-treated with Glutathione co-treated with Uridine Diphosphate Glucuronic Acid co-treated with Phosphoadenosine Phosphosulfate] results in increased xenobiotic metabolic process] inhibits the reaction [4-cumylphenol inhibits the reaction [Stanozolol binds to and results in increased activity of AR protein]], in Bone and Bones, Cell Line, Tumor (PMID 29162470)
- [[Aroclors co-treated with Glutathione co-treated with Uridine Diphosphate Glucuronic Acid co-treated with Phosphoadenosine Phosphosulfate] results in increased xenobiotic metabolic process] promotes the reaction [Aroclors inhibits the reaction [4-cumylphenol binds to and results in increased activity of ESR1 protein]], in Bone and Bones, Cell Line, Tumor (PMID 29162470)
- [Aroclors results in increased xenobiotic metabolic process] inhibits the reaction [4-cumylphenol binds to and results in increased activity of ESR1 protein], in Bone and Bones, Cell Line, Tumor (PMID 29162470)
